Glycogen biosynthesis in Enterobacter sp. (strain 638)

Class: Glycan biosynthesis

Member: Glycogen synthase, gene glgA (Ent638_3837), UniProt A4WFL2, EC 2.4.1.21
  [(1->4)-alpha-D-glucosyl](n) + ADP-alpha-D-glucose = [(1->4)-alpha-D-glucosyl](n+1) + ADP + H(+) [RHEA:18189]
  Function: Synthesizes alpha-1,4-glucan chains using ADP-glucose.
  Evidence for the pathway: by sequence model
Member: 1,4-alpha-glucan branching enzyme GlgB, gene glgB (Ent638_3840), UniProt A4WFL5, EC 2.4.1.18
  Transfers a segment of a (1->4)-alpha-D-glucan chain to a primary hydroxy group in a similar glucan chain.
  Evidence for the pathway: by sequence model
Member: Glucose-1-phosphate adenylyltransferase, gene glgC (Ent638_3838), UniProt A4WFL3, EC 2.7.7.27
  alpha-D-glucose 1-phosphate + ATP + H(+) = ADP-alpha-D-glucose + diphosphate [RHEA:12120]
  Regulation: Allosterically activated by fructose-1,6-bisphosphate (F16BP) and inhibited by AMP.
  Function: Involved in the biosynthesis of ADP-glucose, a building block required for the elongation reactions to produce glycogen. Catalyzes the reaction between ATP and alpha-D-glucose 1-phosphate (G1P) to produce pyrophosphate and ADP-Glc.
  Evidence for the pathway: by sequence model
